# sulfite:oxygen oxidoreductase
KEGG reaction R00533

## Equation
Sulfite + Oxygen + H2O <=> Sulfate + Hydrogen peroxide

## Compounds
- H2O (C00001, H2O)
- Oxygen (C00007, O2)
- Hydrogen peroxide (C00027, H2O2)
- Sulfate (C00059, H2SO4)
- Sulfite (C00094, H2SO3)

## Substrate-product pairs
- Sulfate / Sulfite (RC00168)
- Oxygen / Hydrogen peroxide (RC02755)

## Pathways
- Sulfur metabolism (map00920)
- Metabolic pathways (map01100)
- Microbial metabolism in diverse environments (map01120)

## Enzymes
- sulfite oxidase (EC 1.8.3.1)

## Orthologs
- sulfite oxidase (SUOX, K00387): human SUOX; Arabidopsis SOX

## Cross-references
- RHEA: 24603
